SCML2: innate immunity interactions
Curated in InnateDB. Organism: Homo sapiens.

RNF2 interacts with SCML2 (physical association). affinity chromatography technology, PMID 22325352; anti bait coimmunoprecipitation, epithelial cell, prostate gland, PMID 24457600; affinity chromatography technology, PMID 24457600